PLXNA1 mutation
KEGG variant 5361v1, Homo sapiens
Type: Loss of function
Gene: PLXNA1  plexin-A1 precursor

Variations
* mutations; OmimVar: 601055

Networks
* Cytoskeleton in neurons (nt06541)

Diseases
* Dworschak-Punetha neurodevelopmental syndrome (H02688)

References
* Dworschak GC et al. Biallelic and monoallelic variants in PLXNA1 are implicated in a novel neurodevelopmental disorder with variable cerebral and eye anomalies. Genet Med 23:1715-1725 (2021) doi:10.1038/s41436-021-01196-9
* O'Shea SA et al. Neuropathological Findings in a Case of Parkinsonism and Developmental Delay Associated with a Monoallelic Variant in PLXNA1. Mov Disord 36:2681-2687 (2021) doi:10.1002/mds.28756
